STT3B deficiency in N-glycan precursor biosynthesis
KEGG network element N00655, Homo sapiens
Type: Variant

[Definition]
G00007+Glc-P-Dol -- ALG6 >> ALG8 >> ALG10 >> STT3B*

[Steps]
1. G00007+Glc-P-Dol ((GlcNAc)2 (Man)9 (PP-Dol)1+Dolichyl beta-D-glucosyl phosphate) is processed by ALG6, then ALG8, then ALG10 (ALG10, ALG10B).
2. The mutant STT3B* fails to act on the product of ALG10.

[Variants]
  201595v1  STT3B deficiency

[Metabolites]
  G00007
  Dolichyl beta-D-glucosyl phosphate (C01246)

[Genes]
  ALG6; ALG6, alpha-1,3-glucosyltransferase (GeneID 29929)
  ALG8; ALG8, alpha-1,3-glucosyltransferase (GeneID 79053)
  ALG10; ALG10, alpha-1,2-glucosyltransferase (GeneID 84920)
  ALG10B; ALG10B, alpha-1,2-glucosyltransferase (GeneID 144245)
  STT3B; STT3B, catalytic subunit of the oligosaccharyltransferase complex (GeneID 201595)

[Network maps]
  N-Glycan biosynthesis (nt06015)

[Pathways]
  N-Glycan biosynthesis (hsa00510)

[Diseases]
  Congenital disorders of glycosylation type I (H00118)

[References]
  Shrimal S et al. Mutations in STT3A and STT3B cause two congenital disorders of glycosylation. Hum Mol Genet 22:4638-45 (2013) doi:10.1093/hmg/ddt312
